aerobic respiration III (alternative oxidase pathway)

Organism: Arabidopsis thaliana
Source: AraCyc PMN 17

Reaction steps:
1. 5 H+ [in] + NADH [in] + a ubiquinone <=> 4 H+ [out] + NAD+ [in] + an ubiquinol (EC 7.1.1.2; NADH-DEHYDROG-A-RXN)
   enzyme: NADH dehydrogenase (ubiquinone), encoded by ATCG00420, ATMG00285, ATMG01320
   enzyme: NADH:ubiquinone reductase (H(+)-translocating), encoded by AT2G07785, ATCG01050, AT2G07689, ATCG01250, ATMG01275, AT5G04750, AT1G67350, AT3G44190, AT2G07751, AT3G27890, AT4G28005, AT1G16700, AT5G22140, ATCG00890
   enzyme: NAD(P)H-quinone oxidoreductase subunit H, chloroplastic, encoded by ATCG01110
   enzyme: NADH-ubiquinone oxidoreductase chain 6, encoded by ATMG00270
   enzyme: NADH-ubiquinone oxidoreductase, encoded by AT2G31490.1
   enzyme: NADH-ubiquinone oxidoreductase chain 4, encoded by ATMG00580
   enzyme: NADH-ubiquinone oxidoreductase chain 3, encoded by ATMG00990
   enzyme: NADH-ubiquinone oxidoreductase chain 4L, encoded by ATMG00650
2. 2 ubiquinol + dioxygen [in] => 2 ubiquinone + 2 H2O [in] (EC 1.10.3.11; RXN-6883)
   enzyme: ubiquinol oxidase (non-electrogenic), encoded by AT1G32350, AT3G22360, AT5G64687, AT3G27620, AT5G64210, AT4G22260, AT5G63625
   enzyme: alternative oxidase, encoded by AOX1a (AT3G22370); evidence: PMID 16457775, 15642340, 12215444, 11216842
3. a ubiquinone + succinate [in] => an ubiquinol + fumarate [in] (EC 1.3.5.1; SUCCINATE-DEHYDROGENASE-UBIQUINONE-RXN)
   enzyme: succinate dehydrogenase (ubiquinone), encoded by SDH2-3 (AT5G65165), SDH2-1 (AT3G27380)
   enzyme: succinate dehydrogenase (ubiquinone), encoded by SDH4 (AT2G46505); evidence: PMID 15604729, 12374303
   enzyme: succinate dehydrogenase, encoded by SDH3-1 (AT5G09600); evidence: PMID 15604729. Note: This is predicted to encode subunit 3-1 of the mitochondrial complex II that plays a role in the respiratory chain. This subunit may contribute to the succinate dehydrogenase activity of the complex when it is part of it [PMID 15604729]
   enzyme: succinate:ubiquinone oxidoreductase, encoded by SDH8 (AT2G46390.1); activated by ATP, an ubiquinol; inhibited by oxaloacetate, thenoyl trifluoro acetone
   enzyme: succinate dehydrogenase, encoded by SDH3-2 (AT4G32210), SDH1-2 (AT2G18450)

Genes (83): ndhJ, AT2G07785, ndhH, nad6, AT2G31490, ndhD, AT2G07689, ndhB, ATMG01275, AT5G04750, AT1G67350, nad4, AT3G44190, ATMG00285, AT2G07751, ATMG01320, NQR, AT4G28005, AT1G16700, AT5G22140, nad4L, AOX1D, AOX1B, AT5G64687, AOX1C, AOX2, AOX1A, IM, AT5G63625, SDH2-3, SDH4, SDH2-1, SDH3-1, SDH8, SDH3-2, SDH1-2, SDH7, SDH6, SDH5, SDH2-2, SDH1-1, AT4G32208, AT3G62790, NdhL, ndhK, ndhA, AT2G20360, NAD5c, NAD5b, NAD5a, NAD1b, NAD1a, GAMMA CA1, AT4G20150, AT2G27730, AT2G33220, AT2G42310, AT2G47690, GAMMA CAL1, AT3G57785, GAMMA CA2, GAMMA CA3, AT4G16450, AT3G12260, GAMMA CAL2, AT3G08610, AT5G52840, nad7, AT3G03100, AT1G79010, AT5G11770, AT4G02580, NAD9, EMB1467, AT1G49140, FRO1, AT2G02050, CI51, AT4G26965, GLDH, ndhI, ndhG, ndhC

Identifier: PWY-4302
Pathway class: Aerobic Respiration; Electron Transfer
References: PMID 1438286, 15012279, 7581322

Summary:
Supporting evidence for this pathway in Arabidopsis thaliana col: This pathway is on the list of Common Viridiplantae Pathways (CVP) generated for the COMET project, which includes pathways that are thought to be present in all or most Viridiplantae species including algae. All UPP pathways are automatically imported into databases regardless of Pathologic predictions. Summary from MetaCyc: General Background Like fermentation, respiration is a process by which electrons are passed from an electron donor to a terminal electron acceptor. However, in respiration the electrons do not pass directly from the donor to the acceptor. Instead, they pass a number of membrane-bound electron carriers that function as a transport chain, passing the electrons from one to another in steps that follow the electrochemical gradients between the electron donor and the acceptor. Each oxidized member of the electron transfer chain (which can be a flavoprotein, an electron-transfer quinone, a cytochrome, or other type of electron carrier) can be reduced by the reduced form of the preceding member, and the electrons flow through the chain all the way to the terminal acceptor, which could be oxygen in the case of aerobic respiration, or another type of molecule in anaerobic respiration. Known terminal acceptors include organic compounds (fumarate, dimethyl sulfoxide, or trimethylamine N-oxide), or inorganic compounds (nitrate, nitrite, nitrous oxide, chlorate, perchlorate, oxidized manganese ions, ferric iron, gold, selenate, arsenate, sulfate and elemental sulfur). During the process of electron transfer, a proton gradient is formed across the membrane due to three potential processes: 1. The use of some of the energy associated with the electron transfer for active pumping of protons across a membrane. 2. Exporting protons out of the cell during electron-to-hydrogen transfers. 3. Scalar reactions that consume protons on one side of a membrane, or produce them on the other side of the membrane, without actually moving a proton from one compartment to another. Upon passage of protons back into the cytoplasm, they drive multisubunit ATP synthase enzymes that generate ATP. About This Pathway The alternative terminal oxidase pathway is found in the mitochondrial respiratory chain of plants (also known as the electron transport chain, or ETC), as well as some fungi and protists [PMID 9349280, 9426242, 12228600, 10981696, 11405094], but is absent from animal mitochondria. Unlike the cytochrome respiratory pathway (see aerobic respiration I (cytochrome c)), the alternative pathway is not coupled to synthesis of ATP and is not inhibited by cyanide. It is however inhibited by substituted hydroxamic acids such as salicylhydroxamic acid (SHAM) and n-propyl-gallate. Alternative oxidase (AOX) activity was first described as oxygen consumption in the presence of cyanide from the study of lily pollen and was later found in high levels in the thermogenic inflorescences of the unusual group of plants belonging to the family Araceae. In this family AOX allows rapid, uncoupled respiration, leading to a characteristic heating of the inflorescence. This process, also known as thermogenesis, uses the heat produced during flowering to volatize a compound that attracts pollinating insects. In other, more typical plant species, AOX activity has been proposed to be involved in response to oxidative stress. There, AOX would be used to minimize the formation of reactive oxygen species by preventing the overreduction of the ETC. The pathway has drawn special interest as a target for anti-parasite therapeutics since it was shown to play a key role in the respiration of the trypanosome, better known as the causative agent of African sleeping sickness [PMID 7581322]. The alternative pathway branches from the cytochrome pathway in the inner mitochondrial membrane at the ubiquinone pool and passes electrons to a single terminal oxidase, the alternative oxidase. This protein reduces molecular oxygen to water in a single four-electron transfer step. The electron transport through the alternative oxidase from ubiquinone to water does not contribute to the transmembrane potential and wastes two of the three coupling sites that are part of the cytochrome pathway. Some energy production is nevertheless achieved through the phosphorylating potential of NADH dehydrogenase (complex I) [PMID 15012279].
